Organism: Endomicrobium trichonymphae

Sub-pathway: chorismate from D-erythrose 4-phosphate and phosphoenolpyruvate
Step 2 of 7: 3-dehydroquinate synthase, gene aroB (TGRD_193), UniProt B1GZJ4, EC 4.2.3.4
  7-phospho-2-dehydro-3-deoxy-D-arabino-heptonate = 3-dehydroquinate + phosphate [RHEA:21968]
  Cofactors: Co(2+), Zn(2+), NAD(+)
  Location: Cytoplasm
  Evidence for the pathway: by sequence model
Step 3 of 7: 3-dehydroquinate dehydratase, gene aroQ (TGRD_192), UniProt B1GZJ3, EC 4.2.1.10
  3-dehydroquinate = 3-dehydroshikimate + H2O [RHEA:21096]
  Function: Catalyzes a trans-dehydration via an enolate intermediate.
  Evidence for the pathway: by sequence model
Step 6 of 7: 3-phosphoshikimate 1-carboxyvinyltransferase, gene aroA (TGRD_663), UniProt B1GYQ3, EC 2.5.1.19
  3-phosphoshikimate + phosphoenolpyruvate => 5-O-(1-carboxyvinyl)-3-phosphoshikimate + phosphate [RHEA:21256]
  Location: Cytoplasm
  Function: Catalyzes the transfer of the enolpyruvyl moiety of phosphoenolpyruvate (PEP) to the 5-hydroxyl of shikimate-3-phosphate (S3P) to produce enolpyruvyl shikimate-3-phosphate and inorganic phosphate.
  Evidence for the pathway: by sequence model
Step 7 of 7: Chorismate synthase, gene aroC (TGRD_282), UniProt B1GZT3, EC 4.2.3.5
  5-O-(1-carboxyvinyl)-3-phosphoshikimate = chorismate + phosphate [RHEA:21020]
  Cofactors: FMNH2
  Function: Catalyzes the anti-1,4-elimination of the C-3 phosphate and the C-6 proR hydrogen from 5-enolpyruvylshikimate-3-phosphate (EPSP) to yield chorismate, which is the branch point compound that serves as the starting substrate for the three terminal pathways of aromatic amino acid biosynthesis. This reaction introduces a second double bond into the aromatic ring system.
  Evidence for the pathway: by sequence model

Pathway: chorismate biosynthesis (metabolic intermediate biosynthesis) in Endomicrobium trichonymphae.
